MNXR104359: Sgalside hs intracellular transport

Reaction: Sulfatide galactocerebroside (homo sapiens) (MNXM7789) [side 1] = Sulfatide galactocerebroside (homo sapiens) (MNXM7789) [side 2]
Mass and charge balanced. Transport between compartments.

The same reaction in each source database:
- BiGG SGALSIDEtg (Sgalside hs intracellular transport): Sulfatide galactocerebroside (homo sapiens) [Golgi] = Sulfatide galactocerebroside (homo sapiens) [cytosol]
- BiGG SGALSIDEtl (Sgalside hs intracellular transport): Sulfatide galactocerebroside (homo sapiens) [lysosome] = Sulfatide galactocerebroside (homo sapiens) [cytosol]
